EC 3.1.3.16: protein-serine/threonine phosphatase (BRENDA) (part 13 of 30)
Reaction: [a protein]-serine/threonine phosphate + H2O = [a protein]-serine/threonine + phosphate

Inhibitors (-) (continued):
- Ni2+ (1 mM: 4% of enzyme activity); Saccharomyces cerevisiae [Zabrocki 2002]
- nodularin; Saccharomyces cerevisiae, Homo sapiens [Pilecki 2000, Golden 2008b, Rubiolo 2012, Peti 2013, Peti 2015]
- nodularin (IC50: 0.0005 mM); Saccharomyces cerevisiae [Zabrocki 2002]
- nodularin (IC50: 0.04 nM); Arabidopsis thaliana [Stubbs 2001]
- nodularin (inhibits PP2A, PP5, and PP4); Mus musculus [Gallego 2005]
- nodularin (inhibits isozymes PP2A, PP5, and PP4); Homo sapiens [Gallego 2005]
- nuclear inhibitor of protein phosphatase 1; Arabidopsis thaliana [Uhrig 2013]
- Nucleoside mono-, di-, and triphosphates (e.g. GTP, GDP, ATP, ADP); Bos taurus, Triticum aestivum, Oryctolagus cuniculus, Canis lupus familiaris [Reed 1987, Damuni 1987a, Polya 1988, Mumby 1980, Li 1982]
- ocadaic acid; Homo sapiens [Ricotta 2008]
- okadaic acid; Neurospora crassa, Rattus norvegicus, Methanosarcina thermophila, Dictyostelium discoideum, Oryctolagus cuniculus, Saccharomyces cerevisiae, Homo sapiens, Mus musculus, Bos taurus, Leishmania major [Szöör 1995, Nagase 1997, Sayed 1997, Solow 1997, Andrioli 2003, Swiatek 2000, Pilecki 2000, Douglas 2001, Cohen 2004, Hall 2006, Haneda 2004, Hatori 2004, Vijayan 2005, Kray 2005, Adams 2005, Avci 2007, Tao 2006, Kuroda 2007, Golden 2008b, Xie 2009, Kim 2008, Gushiken 2008, Toyo-oka 2008, Zhao 2008, Traweger 2008]
- okadaic acid; further papers [Martin 2008, Rubiolo 2012, Shi 2012, Zhang 2013, Peti 2013, Sents 2013, Amsailale 2014, Haeseleer 2013, Taira 2013, Norris-Mullins 2014, Peti 2015]
- okadaic acid (0.00125 mM. 50% inhibition); Psophocarpus tetragonolobus [Ganguly 1999]
- okadaic acid (12% inhibition at 0.001 mM); Escherichia coli [Rajagopalan 2018]
- okadaic acid (50-100 nM efficiently inhibits PP2A); Homo sapiens [Bos 2006]
- okadaic acid (56% activity in presence of 10 nM okadaic acid); Sulfolobus acidocaldarius [Reimann 2013]
- okadaic acid (91% inhibition of the total phosphatase activity); Rattus norvegicus [Foley 2007]
- okadaic acid (IC50 for the wild-type catalytic subunit PP1alpha is 157 nM); Homo sapiens [Gibbons 2005]
- okadaic acid (IC50: 0.0002 mM); Saccharomyces cerevisiae [Zabrocki 2002]
- okadaic acid (IC50: 0.0081 mM); Solanum lycopersicum [de la Fuente van Bentem 2003]
- okadaic acid (IC50: 0.03 nM); Zea mays [Dong 2001]
- okadaic acid (IC50: 0.18 nM; IC50: 0.1 nM); Zea mays [Awotunde 2000]
- okadaic acid (IC50: 0.66 nM); Homo sapiens [Swiatek 2000]
- okadaic acid (IC50: 20 nM); Arabidopsis thaliana [Stubbs 2001]
- okadaic acid (IC50: 4 nM); Plasmodium falciparum [Lindenthal 2002]
- okadaic acid (IC50: 40 nM); Drosophila melanogaster [Szoor 2001]
- okadaic acid (PP-2A); Homo sapiens [Hallaway 2000]
- okadaic acid (PP2A activity is also regulated by many cellular regulators and natural inhibitors, such as okadaic acid. The commonly used inhibitor not only inhibits all PP2A isoforms, but also other Ser/Thr phosphatases, including PP1 and other PPP family members, at the concentrations needed to completely abrogate cellular PP2A activity; the commonly used inhibitor not only inhibit Ser/Thr phosphatases, including PP1 and other PPP family members, but also all PP2A isoforms); Homo sapiens [Hoffman 2017]
- okadaic acid (PP2A activity is dose-dependently decreased with okadaic acid with 15% inhibition at 0.05 nM, 55% inhibition at 0.5 nM, and 69% inhibition at 5 nM); Rattus norvegicus [Wilkerson 2008]
- okadaic acid (PP2A inhibition induces the dissociation of IQGAP1 from the E-cadheri-catenins complex); Homo sapiens [Takahashi 2006]
- okadaic acid (a polyether derivative of a C38 fatty acid produced by toxigenic dinoflagellates, Dynophysis and Prorocentrum, strong inhibition by okadaic acid and derivatives); Homo sapiens [Volpe 2009]
- okadaic acid (complete inhibition at 250 nM); Rattus norvegicus [Van Kanegan 2009]
- okadaic acid (complete inhibition at 50 nM); Solanum lycopersicum [Baldwin 2008]
- okadaic acid (inhibition at 1 nM); Tulipa gesneriana [Azad 2006]
- okadaic acid (inhibition at 100 nM); Homo sapiens [Kajino 2006, Jang 2007]
- okadaic acid (inhibition is greater at 40°C than at 90°C); Pyrodictium abyssi [Mai 1998]
- okadaic acid (inhibition of heterotrimeric phosphatase 2A catalyzing the dephosphorylation of fructose-6-phosphate,2-kinase:fructose-2,6-bisphosphatase); Rattus norvegicus [Nishimura 1995]
- okadaic acid (inhibition of phosphatase PP3); Bos taurus [Honkanen 1991]
- okadaic acid (inhibition of wild-type PP5, no inhibition of PP5 mutant 451A); Rattus norvegicus [Gentile 2006]
- okadaic acid (inhibitor of isozyme PP2A); Homo sapiens, Rattus norvegicus [Yi 2008]
- okadaic acid (inhibitor of isozymes PP1 and PP2A); Homo sapiens [Wang 2008c]
- okadaic acid (inhibitory at 10 nM); Rattus norvegicus [Dimitropoulou 2007]
- okadaic acid (inhibits PP1, PP4, PP5, and PP2A); Mus musculus [Gallego 2005]
- okadaic acid (inhibits PP2A at 10 nM); Xenopus laevis [Terry 2006]
- okadaic acid (inhibits PP2A at 100 nM); Rattus norvegicus [El-Armouche 2006]
- okadaic acid (inhibits isozymes PP1, PP4, PP5, and PP2A); Homo sapiens [Gallego 2005]
- okadaic acid (no inhibition); Plasmodium falciparum [Dobson 1999]
- okadaic acid (no inhibition of phosphatase PP2C); Bos taurus [Klumpp 1998]
- okadaic acid (no inhibition of phosphatase PP2Calpha); Homo sapiens [Marley 1996]
- okadaic acid (no inhibition of phosphatase PP7); Homo sapiens [Huang 1998]
- okadaic acid (specific); Rattus norvegicus [Van Kanegan 2005]
- okadaic acid (specific inhibitor of PP2A); Homo sapiens [Miglietta 2006, Kasa 2013]
- okadaic acid (two enzyme forms in parotid gland, one is sensitive, the other not inhibited); Rattus norvegicus [Yokoyama 1996]
- okadaic acid (type PP2C phosphatase is not inhibited); Pseudomonas aeruginosa [Mukhopadhyay 1999]
- okadaic acid (unspecific protein phosphatase inhibitor); Homo sapiens [Chung 2007]
- orthovanadate (specific inhibition of activity for the ENDpYINASL substrate by 0.01 mM); chicken anemia virus [Peters 2002]
- p-bromotetramisole (PTP-1B); Homo sapiens [Hallaway 2000]
- p-chloromercuribenzoate; Oryctolagus cuniculus [Ballou 1986]
- paclitaxel (paclitaxel induces decrease in activity of protein phosphatase 2 subgroups); Homo sapiens [Sahin 2008]
- Pd2+; Lambdavirus lambda [Zhou 1993]
- pentafluorophenol; Bos taurus [Martin 1987]
- pervanadate; Homo sapiens [Zhao 2000]
- Phenylarsine oxide (potent dithiothreitol-reversible inhibition of PP2A); Rattus norvegicus [Foley 2007]
- phosphate; Pisum sativum, Oryctolagus cuniculus, Bos taurus, Homo sapiens, Amylomyces rouxii, Rattus norvegicus, Lambdavirus lambda [Miernyk 1987, Ballou 1986, Reed 1987, Damuni 1987a, Usui 1988, Seigelchifer 1984, Titanji 1977, Barik 1993]
- phosphate (10 mM, 76% inhibition); Saccharolobus solfataricus [Kennelly 1993]
- phosphate (50 mM, complete inhibition); Haloferax volcanii [Oxenrider 1993]
- phosphate (IC50: 9.5 mM); Arabidopsis thaliana [Stubbs 2001]
- phosphate (competitive inhibition to C-subunit and AC-dimer, noncompetitive inhibition to AC-R2); Bos taurus [Price 2000]
- phosphocholine; Homo sapiens [Ryan 2009]
- phosphoenolpyruvate; Lambdavirus lambda, Zea mays [Zhou 1993, Dong 2001]
- phosphonothioic acid; Bos taurus, Homo sapiens [Zhang 2013]
- phosphopeptide TDDEMpS-cyclohexylalanine-pYVAT (40% inhibition at 0.1 mM); Homo sapiens [Yamaguchi 2006]
- phosphopeptide TDDEMpS-D-pYVAT (32% inhibition at 0.1 mM); Homo sapiens [Yamaguchi 2006]
- phosphopeptide TDDEMpS-I-pYVAT (54% inhibition at 0.1 mM); Homo sapiens [Yamaguchi 2006]
- phosphopeptide TDDEMpS-P-pYVAT (26% inhibition at 0.1 mM); Homo sapiens [Yamaguchi 2006]
- phosphopeptide TDDEMpS-V-pYVAT (51% inhibition at 0.1 mM); Homo sapiens [Yamaguchi 2006]
- phosphorylase a (mixed type inhibitor with glycogen synthase d as substrate, increases Km 2fold with only small decearse in vmax); Bos taurus [Nakai 1974]
- pimecrolimus (a topical calcineurin inhibitor, treatement might bear high risk for skin cancer and lymphoma, overview); Homo sapiens [Thaci 2010]
- pimecrolimus (an immunosuppressive drug); Homo sapiens [Smit 2008]
- polylysine (inhibition with substrate myelin basic protein, activation with substrate p-nitrophenyl phosphate); Arabidopsis thaliana [Kutuzov 1998]
- potassium phosphate; Cavia porcellus [Mieskes 1986]
- propionyl-CoA; Bos taurus [Reed 1987]
- protamine (inhibition of phosphatase PP3); Bos taurus [Honkanen 1991]
- protein phosphatase inhibitor II (specific inhibitor of isozyme PP1); Homo sapiens, Rattus norvegicus [Yi 2008]
- Protein phosphatase inhibitor-1; Homo sapiens [Cohen 2004]
- Protein phosphatase inhibitor-1 (PPI-1, the effect of activated inhibitor-1 on regulation of protein phosphorylation is critical in the stimulatory effects of beta-agonists in the heart. The mutant G147D inhibitor-1 decreases PLN phosphorylation in response to beta-adrenergic activation. The G147D polymorphism in PPI-1 occurs exclusively in Afro-American populations, quantitation of the expressional levels of wild-type inhibitor-1 and G147D inhibitor-1, also in white subjects. Overexpression of inhibitor-1 or its variant does not alter the levels of the major regulatory proteins related to cardiac calcium homeostasis); Homo sapiens [Chen 2008b]
- Protein phosphatase inhibitor-1 (i.e. I-1, specific inhibition of PP1, contains a consensus RVxF motif sequence, IC50 for the wild-type catalytic subunit PP1alpha is 25 nM); Homo sapiens [Gibbons 2005]
- Protein phosphatase inhibitor-1 (inhibits PP1); Mus musculus [Gallego 2005]
- Protein phosphatase inhibitor-1 (inhibits isozyme PP1); Homo sapiens [Gallego 2005]
- protein phosphatase inhibitor-2; Homo sapiens [Cohen 2004]
- protein phosphatase inhibitor-2 (IC50: 0.65 nM); Arabidopsis thaliana [Stubbs 2001]
- protein phosphatase inhibitor-2 (i.e. I-2, specific for PP1); Rattus norvegicus [Plummer 2005]
- protein phosphatase inhibitor-2 (i.e. I-2, specific inhibition of PP1, contains a consensus RVxF motif sequence, IC50 for the wild-type catalytic subunit PP1alpha is 2 nM); Homo sapiens [Gibbons 2005]
- protein phosphatase inhibitor-2 (inhibits PP1); Mus musculus [Gallego 2005]
- protein phosphatase inhibitor-2 (inhibits isozyme PP1); Homo sapiens [Gallego 2005]
- protein phosphatase-1 inhibitor-1 (plays a role in cardiac physiology and pathophysiology, overview); Cavia porcellus, Homo sapiens, Mus musculus, Rattus norvegicus [Nicolaou 2009b]
- protein phosphatase-1 inhibitor-1 (the inhibitor-1 contains an RVXF motif sequence, which facilitates its interaction with PP1. On stimulation of the beta-adrenergic axis, protein kinase A phosphorylates Thr35 in inhibitor-1, resulting in PP1 inhibition and amplification of the contractile response); Mus musculus [Nicolaou 2009a]
- protein phosphatase-1 inhibitor-3 (a potent inhibitor of protein phosphatase-1 that selectively associates with PP1gamma1 and PP1alpha, but not the PP1beta isoform. It is a physiological substrate of caspase-3 harboring a putative caspase-3 cleavage site, 46DTVD49, located between the two PP1 interaction sites, which consist of a RVXF motif and an adjacent inhibitory domain, both of which are required for inhibition of PP1. Inh-3 mutant D49A is caspase-3 resistant); Homo sapiens [Huang 2008]
- rabbit liver glycogen (1 mg/ml 30°C, pH 7.5, 88% remaining activity with glycogen synthase D and 37% remaining activity with 10 mg/ml inhibitor); Bos taurus [Nakai 1974]
- RCAN proteins (RCAN inhibition of CN phosphatase activity is mediated by the extreme C-terminal region); Homo sapiens [Martinez-Martinez 2009]
- Rcn1 (inhibits calcineurin signaling when expressed at high levels); Saccharomyces cerevisiae [Hilioti 2004]

References:
[Miernyk 1987] Miernyk, J.A.; Randall, D.D. Some properties of pea mitochondrial phospho-pyruvate dehydrogenase-phosphatase (1987), Plant Physiol., 83, 311-315.
[Ballou 1986] Ballou, L.M.; Fischer, E.H. Phosphoprotein phosphatases (1986), The Enzymes, 3rd Ed. (Boyer, P. D. , ed.), 17, 311-361.
[Mieskes 1986] Mieskes, G.; Thiel, G.; S๖ling, H.D. Protein phosphatases of the guinea pig parotid gland (1986), Adv. Protein Phosphatases, 3, 383-404.
[Reed 1987] Reed, L.J.; Damuni, Z. Mitochondrial protein phosphatases (1987), Adv. Protein Phosphatases, 4, 59-76.
[Damuni 1987a] Damuni, Z.; Reed, L.J. Purification and characterization of a divalent cation-independent, spermine-stimulated protein phosphatase from bovine kidney mitochondria (1987), J. Biol. Chem., 262, 5133-5138.
[Martin 1987] Martin, B.L.; Graves, D.J. The chemical mechanism of calcineurin: A model for phosphotyrosyl protein phosphatases (1987), Adv. Protein Phosphatases, 4, 95-125.
[Polya 1988] Polya, G.M.; Haritou, M. Purification and characterization of two wheat-embryo protein phosphatases (1988), Biochem. J., 251, 357-363.
[Usui 1988] Usui, H.; Imazu, M.; Maeta, K.; Tsukamoto, H.; Azuma, K.; Takeda, M. Three distinct forms of type 2A protein phosphatase in human erythrocyte cytosol (1988), J. Biol. Chem., 263, 3752-3761.
[Seigelchifer 1984] Seigelchifer, M.A.; Passeron, S. The separation and properties of two phosphoprotein phosphatases from the dimorphic fungus Mucor rouxii (1984), Arch. Biochem. Biophys., 229, 403-413.
[Mumby 1980] Mumby, M.; Traugh, J.A. Multiple forms of phosphoprotein phosphatase from rabbit reticulocytes (1980), Biochim. Biophys. Acta, 611, 342-350.
[Titanji 1977] Titanji, V.P.K. Purification and properties of a phosphoprotein phosphatase from rat liver (1977), Biochim. Biophys. Acta, 481, 140-151.
[Li 1982] Li, H.C. Phosphoprotein phosphatases (1982), Curr. Top. Cell. Regul., 21, 129-174.
[Honkanen 1991] Honkanen, R.E.; Zwiller, J.; Daily, S.L.; Khatra, B.S.; Dukelow, M.; Boynton, A.L. Identification, purification, and characterization of a novel serine/threonine protein phosphatase from bovine brain (1991), J. Biol. Chem., 266, 6614-6619.
[Zhou 1993] Zhou, S.; Clemens, J.C.; Hakes, D.J.; Barford, D.; Dixon, J.E. Expression, purification, crystallization, and biochemical characterization of a recombinant protein phosphatase (1993), J. Biol. Chem., 268, 17754-17761.
[Barik 1993] Barik, S. Expression and biochemical properties of a protein serine/threonine phosphatase encoded by bacteriophage lambda (1993), Proc. Natl. Acad. Sci. USA, 90, 10633-10637.
[Nishimura 1995] Nishimura, M.; Uyeda, K. Purification and characterization of a novel xylulose 5-phosphate-activated protein phosphatase catalyzing dephosphorylation of fructose-6-phosphate,2-kinase:fructose-2,6-bisphosphatase (1995), J. Biol. Chem., 270, 26341-26346.
[Szöör 1995] Szöör, B.; Feher, Z.; Bako, E.; Erdödi, F.; Szabo, G.; Gergely, P.; Dombradi, V. Isolation and characterization of the catalytic subunit of protein phosphatase 2A from Neurospora crassa (1995), Comp. Biochem. Physiol. B, 112, 515-522.
[Yokoyama 1996] Yokoyama, N.; Kobayashi, T.; Tamura, S.; Sugiya, H. Purification and characterization of protein phosphatase 2C in rat parotid acinar cells: two forms of Mg2+-avtivated histone phosphatase and phosphorylation by cAMP-dependent protein kinase (1996), Arch. Biochem. Biophys., 331, 1-8.
[Marley 1996] Marley, A.E.; Sullivan, J.E.; Carling, D.; Abbott, W.M.; Smith, G.J.; Taylor, I.W.F.; Carey, F.; Beri, R.K. Biochemical characterization and deletion analysis of recombinant human protein phosphatase 2C (1996), Biochem. J., 320, 801-806.
[Nagase 1997] Nagase, T.; Murakami, T.; Nozaki, H.; Inoue, R.; Nishito, Y.; Tanabe, O.; Usui, H.; Takeda, M. Tissue and subcellular distributions, and characterization of rat brain protein phosphatase 2A containing a 72-kDa delta/B subunit (1997), J. Biochem., 122, 178-187.
[Sayed 1997] Sayed, S.B.; Whitehouse, B.J.; Jones, P.M. Phosphoserine/threonine phosphatases in the rat adrenal cortex: a role in the control of steroidogenesis? (1997), J. Endocrinol., 154, 449-458.
[Mukhopadhyay 1999] Mukhopadhyay, S.; Kapatral, V.; Xu, W.; Chakrabarty, A.M. Characterization of a Hankๆs type serine/threonine kinase and serine/threonine phosphoprotein phosphatase in Pseudomonas aeruginosa (1999), J. Bacteriol., 181, 6615-6622.
[Solow 1997] Solow, B.; Young, J.C.; Kennelly, P.J. Gene cloning and expression and characterization of a toxin-sensitive protein phosphatase from the methanogenic archaeon Methanosarcina thermophila TM-1 (1997), J. Bacteriol., 179, 5072-5075.
[Klumpp 1998] Klumpp, S.; Selke, D.; Fischer, D.; Baumann, A.; Muller, F.; Thanos, S. Protein phosphatase type-2C isozymes present in vertebrate retinae: purification, characterization, and localization in photoreceptors (1998), J. Neurosci. Res., 51, 328-338.
[Huang 1998] Huang, X.; Honkanen, R.E. Molecular cloning, expression, and characterization of a novel human serine/threonine protein phosphatase PP7, that is homologous to Drosophila retinal degeneration C gene product (rdgC) (1998), J. Biol. Chem., 273, 1462-1468.
[Kutuzov 1998] Kutuzov, M.A.; Evans, D.E.; Andreeva, A.V. Expression and characterization of PP7, a novel plant protein Ser/Thr phosphatase distantly related to RdgC/PPEF and PP5 (1998), FEBS Lett., 440, 147-152.
[Ganguly 1999] Ganguly, S.; Singh, M. Purification and characterization of a protein phosphatase from winged bean (1999), Phytochemistry, 52, 239-246.
[Dobson 1999] Dobson, S.; May, T.; Berriman, M.; Del Vecchio, C.; Fairlamb, A.H.; Chakrabarti, D.; Barik, S. Characterization of protein Ser/Thr phosphatases of the malaria parasite, Plasmodium falciparum: inhibition of the parasitic calcineurin by cyclophilin-cyclosporin complex (1999), Mol. Biochem. Parasitol., 99, 167-181.
[Szoor 2001] Szoor, B.; Gross, S.; Alphey, L. Biochemical characterization of recombinant Drosophila type 1 serine/threonine protein phosphatase (PP1c) produced in Pichia pastoris (2001), Arch. Biochem. Biophys., 396, 213-218.
[Zhao 2000] Zhao, R.; Qi, Y.; Zhao, Z.J. FYVE-DSP1, a dual-specificity protein phosphatase containing an FYVE domain (2000), Biochem. Biophys. Res. Commun., 270, 222-229.
[Andrioli 2003] Andrioli, L.P.; Zaini, P.A.; Viviani, W.; Da Silva, A.M. Dictyostelium discoideum protein phosphatase-1 catalytic subunit exhibits distinct biochemical properties (2003), Biochem. J., 373, 703-711.
[Price 2000] Price, N.E.; Mumby, M.C. Effects of regulatory subunits on the kinetics of protein phosphatase 2A (2000), Biochemistry, 39, 11312-11318.
[Awotunde 2000] Awotunde, O.S.; Sugajska, E.; Zolnierowicz, S.; Muszynska, G. Characterisation of two protein phosphatase 2A holoenzymes from maize seedlings (2000), Biochim. Biophys. Acta, 1480, 65-76.
[Stubbs 2001] Stubbs, M.D.; Tran, H.T.; Atwell, A.J.; Smith, C.S.; Olson, D.; Moorhead, G.B. Purification and properties of Arabidopsis thaliana type 1 protein phosphatase (PP1) (2001), Biochim. Biophys. Acta, 1550, 52-63.
[Swiatek 2000] Swiatek, W.; Sugajska, E.; Lankiewicz, L.; Hemmings, B.A.; Zolnierowicz, S. Biochemical characterization of recombinant subunits of type 2A protein phosphatase overexpressed in Pichia pastoris (2000), Eur. J. Biochem., 267, 5209-5216.
[Zabrocki 2002] Zabrocki, P.; Swiatek, W.; Sugajska, E.; Thevelein, J.M.; Wera, S.; Zolnierowicz, S. The Saccharomyces cerevisiae type 2A protein phosphatase Pph22p is biochemically different from mammalian PP2A (2002), Eur. J. Biochem., 269, 3372-3382.
[Pilecki 2000] Pilecki, M.; Grzyb, A.; Zien, P.; Sekula, O.; Szyszka, R. Yeast protein phosphatase active with acidic ribosomal proteins (2000), J. Basic Microbiol., 40, 251-260.
[Nakai 1974] Nakai, C.; Thomas, J.A. Properties of a phosphoprotein phosphatase from bovine heart with activity on glycogen synthase, phosphorylase, and histone (1974), J. Biol. Chem., 249, 6459-6467.
[Douglas 2001] Douglas, P.; Moorhead, G.B.G.; Ye, R.; Lees-Miller, S.P. Protein phosphatases regulate DNA-dependent protein kinase activity (2001), J. Biol. Chem., 276, 18992-18998.
[Peters 2002] Peters, M.A.; Jackson, D.C.; Crabb, B.S.; Browning, G.F. Chicken anemia virus VP2 is a novel dual specificity protein phosphatase (2002), J. Biol. Chem., 277, 39566-39573.
[Hallaway 2000] Hallaway, B.J.; O'Kane, D.J. Chemiluminescence assay of serum alkaline phosphatase and phosphoprotein phosphatases (2000), Methods Enzymol., 305, 391-401.
[Lindenthal 2002] Lindenthal, C.; Klinkert, M.Q. Identification and biochemical characterisation of a protein phosphatase 5 homologue from Plasmodium falciparum (2002), Mol. Biochem. Parasitol., 120, 257-268.
[de la Fuente van Bentem 2003] de la Fuente van Bentem, S.; Vossen, J.H.; Vermeer, J.E.; de Vroomen, M.J.; Gadella, T.W., Jr.; Haring, M.A.; Cornelissen, B.J. The subcellular localization of plant protein phosphatase 5 isoforms is determined by alternative splicing (2003), Plant Physiol., 133, 702-712.
[Dong 2001] Dong, L.; Ermolova, N.V.; Chollet, R. Partial purification and biochemical characterization of a heteromeric protein phosphatase 2A holoenzyme from maize (Zea mays L.) leaves that dephosphorylates C4 phosophoenolpyruvate carboxylase (2001), Planta, 213, 379-389.
[Cohen 2004] Cohen, P.T.W Overview of protein serine/threonine phosphatases (2004), Topics in Current Genetics (Arino, J. , Alexander, D. R. Eds. ) Springer, 5, 1-20.
[Hilioti 2004] Hilioti, Z.; Cunningham, K.W. Calcineurin: roles of the Ca2+/calmodulin-dependent protein phosphatase in diverse eukaryotes (2004), Topics in Current Genetics (Arino, J. , Alexander, D. R. Eds. ) Springer, 5, 73-90.
[Plummer 2005] Plummer, G.; Perreault, K.R.; Holmes, C.F.; Posse De Chaves, E.I. Activation of serine/threonine protein phosphatase-1 is required for ceramide-induced survival of sympathetic neurons (2005), Biochem. J., 385, 685-693.
[Hall 2006] Hall, D.D.; Feekes, J.A.; Arachchige Don, A.S.; Shi, M.; Hamid, J.; Chen, L.; Strack, S.; Zamponi, G.W.; Horne, M.C.; Hell, J.W. Binding of protein phosphatase 2A to the L-type calcium channel Cav1.2 next to Ser1928, its main PKA site, is critical for Ser1928 dephosphorylation (2006), Biochemistry, 45, 3448-3459.
[Gallego 2005] Gallego, M.; Virshup, D.M. Protein serine/threonine phosphatases: life, death, and sleeping (2005), Curr. Opin. Cell Biol., 17, 197-202.
[Haneda 2004] Haneda, M.; Kojima, E.; Nishikimi, A.; Hasegawa, T.; Nakashima, I.; Isobe, K. Protein phosphatase 1, but not protein phosphatase 2A, dephosphorylates DNA-damaging stress-induced phospho-serine 15 of p53 (2004), FEBS Lett., 567, 171-174.
[Hatori 2004] Hatori, H.; Zenkoh, T.; Kobayashi, M.; Ohtsu, Y.; Shigematsu, N.; Setoi, H.; Hino, M.; Handa, H. FR225659-binding proteins: identification as serine/threonine protein phosphatase PP1 and PP2A using high-performance affinity beads (2004), J. Antibiot., 57, 456-461.
[Gibbons 2005] Gibbons, J.A.; Weiser, D.C.; Shenolikar, S. Importance of a surface hydrophobic pocket on protein phosphatase-1 catalytic subunit in recognizing cellular regulators (2005), J. Biol. Chem., 280, 15903-15911.
[Vijayan 2005] Vijayan, K.V.; Liu, Y.; Sun, W.; Ito, M.; Bray, P.F. The Pro33 isoform of integrin beta3 enhances outside-in signaling in human platelets by regulating the activation of serine/threonine phosphatases (2005), J. Biol. Chem., 280, 21756-21762.
[Kray 2005] Kray, A.E.; Carter, R.S.; Pennington, K.N.; Gomez, R.J.; Sanders, L.E.; Llanes, J.M.; Khan, W.N.; Ballard, D.W.; Wadzinski, B.E. Positive regulation of IkappaB kinase signaling by protein serine/threonine phosphatase 2A (2005), J. Biol. Chem., 280, 35974-35982.
[Van Kanegan 2005] Van Kanegan, M.J.; Adams, D.G.; Wadzinski, B.E.; Strack, S. Distinct protein phosphatase 2A heterotrimers modulate growth factor signaling to extracellular signal-regulated kinases and Akt (2005), J. Biol. Chem., 280, 36029-36036.
[Adams 2005] Adams, D.G.; Coffee, R.L., Jr.; Zhang, H.; Pelech, S.; Strack, S.; Wadzinski, B.E. Positive regulation of Raf1-MEK1/2-ERK1/2 signaling by protein serine/threonine phosphatase 2A holoenzymes (2005), J. Biol. Chem., 280, 42644-42654.
[Takahashi 2006] Takahashi, K.; Nakajima, E.; Suzuki, K. Involvement of protein phosphatase 2A in the maintenance of E-cadherin-mediated cell-cell adhesion through recruitment of IQGAP1 (2006), J. Cell. Physiol., 206, 814-820.
[Gentile 2006] Gentile, S.; Darden, T.; Erxleben, C.; Romeo, C.; Russo, A.; Martin, N.; Rossie, S.; Armstrong, D.L. Rac GTPase signaling through the PP5 protein phosphatase (2006), Proc. Natl. Acad. Sci. USA, 103, 5202-5206.
[Chung 2007] Chung, H.Y.; Cha, B.; Kim, H. Inhibition of serine-threonine protein phosphatases in monocyte chemoattractant protein-1 expression in Helicobacter pylori-stimulated gastric epithelial cells (2007), Ann. N. Y. Acad. Sci., 1095, 220-227.
[El-Armouche 2006] El-Armouche, A.; Bednorz, A.; Pamminger, T.; Ditz, D.; Didie, M.; Dobrev, D.; Eschenhagen, T. Role of calcineurin and protein phosphatase-2A in the regulation of phosphatase inhibitor-1 in cardiac myocytes (2006), Biochem. Biophys. Res. Commun., 346, 700-706.
[Yamaguchi 2006] Yamaguchi, H.; Durell, S.R.; Feng, H.; Bai, Y.; Anderson, C.W.; Appella, E. Development of a substrate-based cyclic phosphopeptide inhibitor of protein phosphatase 2Cdelta, Wip1 (2006), Biochemistry, 45, 13193-13202.
[Miglietta 2006] Miglietta, A.; Bozzo, F.; Gabriel, L.; Bocca, C.; Canuto, R.A. Extracellular signal-regulated kinase 1/2 and protein phosphatase 2A are involved in the antiproliferative activity of conjugated linoleic acid in MCF-7 cells (2006), Br. J. Nutr., 96, 22-27.
[Bos 2006] Bos, C.L.; Diks, S.H.; Hardwick, J.C.; Walburg, K.V.; Peppelenbosch, M.P.; Richel, D.J. Protein phosphatase 2A is required for mesalazine-dependent inhibition of Wnt/beta-catenin pathway activity (2006), Carcinogenesis, 27, 2371-2382.
[Terry 2006] Terry, M.; Walker, D.D.; Ferrari, M.B. Protein phosphatase activity is necessary for myofibrillogenesis (2006), Cell Biochem. Biophys., 45, 265-278.
[Avci 2007] Avci, C.B.; Sahin, F.; Gunduz, C.; Selvi, N.; Aydin, H.H.; Oktem, G.; Topcuoglu, N.; Saydam, G. Protein phosphatase 2A (PP2A) has a potential role in CAPE-induced apoptosis of CCRF-CEM cells via effecting human telomerase reverse transcriptase activity (2007), Hematology, 12, 519-525.
[Azad 2006] Azad, M.A.; Sawa, Y.; Ishikawa, T.; Shibata, H. Purification and characterization of protein phosphatase 2A from petals of the tulip Tulipa gesnerina (2006), J. Biochem. Mol. Biol., 39, 671-676.
[Kajino 2006] Kajino, T.; Ren, H.; Iemura, S.; Natsume, T.; Stefansson, B.; Brautigan, D.L.; Matsumoto, K.; Ninomiya-Tsuji, J. Protein phosphatase 6 down-regulates TAK1 kinase activation in the IL-1 signaling pathway (2006), J. Biol. Chem., 281, 39891-39896.
[Jang 2007] Jang, Y.J.; Ji, J.H.; Choi, Y.C.; Ryu, C.J.; Ko, S.Y. Regulation of Polo-like kinase 1 by DNA damage in mitosis. Inhibition of mitotic PLK-1 by protein phosphatase 2A (2007), J. Biol. Chem., 282, 2473-2482.
[Ricotta 2008] Ricotta, D.; Hansen, J.; Preiss, C.; Teichert, D.; Hoening, S. Characterization of a protein phosphatase 2A holoenzyme (PP2A) that dephosphorylates the clathrin adaptors AP-1 and AP-2 (2008), J. Biol. Chem., 283, 5510-551.
[Tao 2006] Tao, G.Z.; Toivola, D.M.; Zhou, Q.; Strnad, P.; Xu, B.; Michie, S.A.; Omary, M.B. Protein phosphatase-2A associates with and dephosphorylates keratin 8 after hyposmotic stress in a site- and cell-specific manner (2006), J. Cell Sci., 119, 1425-1432.
[Foley 2007] Foley, T.D.; Petro, L.A.; Stredny, C.M.; Coppa, T.M. Oxidative inhibition of protein phosphatase 2A activity: role of catalytic subunit disulfides (2007), Neurochem. Res., 32, 1957-1964.
[Kuroda 2007] Kuroda, F.; Moss, J.; Vaughan, M. Regulation of brefeldin A-inhibited guanine nucleotide-exchange protein 1 (BIG1) and BIG2 activity via PKA and protein phosphatase 1gamma (2007), Proc. Natl. Acad. Sci. USA, 104, 3201-3206.
[Dimitropoulou 2007] Dimitropoulou, C.; West, L.; Field, M.B.; White, R.E.; Reddy, L.M.; Falck, J.R.; Imig, J.D. Protein phosphatase 2A and Ca2+-activated K+ channels contribute to 11,12-epoxyeicosatrienoic acid analog mediated mesenteric arterial relaxation (2007), Prostaglandins Other Lipid Mediat., 83, 50-61.
[Golden 2008b] Golden, T.; Swingle, M.; Honkanen, R.E. The role of serine/threonine protein phosphatase type 5 (PP5) in the regulation of stress-induced signaling networks and cancer (2008), Cancer Metastasis Rev., 27, 169-178.
[Yi 2008] Yi, K.D.; Simpkins, J.W. Protein phosphatase 1, protein phosphatase 2A, and calcineurin play a role in estrogen-mediated neuroprotection (2008), Endocrinology, 149, 5235-5243.
[Sahin 2008] Sahin, F.; Celik, H.A.; Aydin, H.H.; Oktem, G.; Omay, S.B.; Saydam, G. The interaction between taxoids and serine/threonine protein phosphatase activities during taxan-induced apoptosis of HL 60 leukemic cells (2008), Hematology, 13, 215-223.
[Xie 2009] Xie, X.J.; Huang, W.; Xue, C.Z.; Wei, Q. The nonconserved N-terminus of protein phosphatase 2B confers its properties to protein phosphatase 1 (2009), IUBMB Life, 61, 178-183.
[Kim 2008] Kim, S.I.; Kwak, J.H.; Wang, L.; Choi, M.E. Protein phosphatase 2A is a negative regulator of transforming growth factor-beta1-induced TAK1 activation in mesangial cells (2008), J. Biol. Chem., 283, 10753-10763.
[Gushiken 2008] Gushiken, F.C.; Patel, V.; Liu, Y.; Pradhan, S.; Bergeron, A.L.; Peng, Y.; Vijayan, K.V. Protein phosphatase 2A negatively regulates integrin alpha(IIb)beta(3) signaling (2008), J. Biol. Chem., 283, 12862-12869.
[Toyo-oka 2008] Toyo-oka, K.; Mori, D.; Yano, Y.; Shiota, M.; Iwao, H.; Goto, H.; Inagaki, M.; Hiraiwa, N.; Muramatsu, M.; Wynshaw-Boris, A.; Yoshiki, A.; Hirotsune, S. Protein phosphatase 4 catalytic subunit regulates Cdk1 activity and microtubule organization via NDEL1 dephosphorylation (2008), J. Cell Biol., 180, 1133-1147.
[Wilkerson 2008] Wilkerson, J.E.; Satriotomo, I.; Baker-Herman, T.L.; Watters, J.J.; Mitchell, G.S. Okadaic acid-sensitive protein phosphatases constrain phrenic long-term facilitation after sustained hypoxia (2008), J. Neurosci., 28, 2949-2958.
[Zhao 2008] Zhao, J.; Wu, H.W.; Chen, Y.J.; Tian, H.P.; Li, L.X.; Han, X.; Guo, J. Protein phosphatase 2A-negative regulation of the protective signaling pathway of Ca2+/CaM-dependent ERK activation in cerebral ischemia (2008), J. Neurosci. Res., 86, 2733-2745.
[Van Kanegan 2009] Van Kanegan, M.J.; Strack, S. The protein phosphatase 2A regulatory subunits B'beta and B'delta mediate sustained TrkA neurotrophin receptor autophosphorylation and neuronal differentiation (2009), Mol. Cell. Biol., 29, 662-674.
[Baldwin 2008] Baldwin, J.C.; Karthikeyan, A.S.; Cao, A.; Raghothama, K.G. Biochemical and molecular analysis of LePS2;1: a phosphate starvation induced protein phosphatase gene from tomato (2008), Planta, 228, 273-280.
[Traweger 2008] Traweger, A.; Wiggin, G.; Taylor, L.; Tate, S.A.; Metalnikov, P.; Pawson, T. Protein phosphatase 1 regulates the phosphorylation state of the polarity scaffold Par-3 (2008), Proc. Natl. Acad. Sci. USA, 105, 10402-10407.
[Martin 2008] Martin, M.; Potente, M.; Janssens, V.; Vertommen, D.; Twizere, J.C.; Rider, M.H.; Goris, J.; Dimmeler, S.; Kettmann, R.; Dequiedt, F. Protein phosphatase 2A controls the activity of histone deacetylase 7 during T cell apoptosis and angiogenesis (2008), Proc. Natl. Acad. Sci. USA, 105, 4727-4732.
[Wang 2008c] Wang, B.; Zhang, P.; Wei, Q. Recent progress on the structure of Ser/Thr protein phosphatases (2008), Sci. China C Life Sci., 51, 487-494.
[Huang 2008] Huang, H.S.; Lee, E.Y. Protein phosphatase-1 inhibitor-3 is an in vivo target of caspase-3 and participates in the apoptotic response (2008), J. Biol. Chem., 283, 18135-18146.
[Ryan 2009] Ryan, K.; Khleborodova, A.; Pan, J.; Ryan, X.P. Small molecule activators of pre-mRNA 3 cleavage (2009), RNA, 15, 483-492.
[Volpe 2009] Volpe, G.; Cotroneo, E.; Moscone, D.; Croci, L.; Cozzi, L.; Ciccaglioni, G.; Palleschi, G. A bienzyme electrochemical probe for flow injection analysis of okadaic acid based on protein phosphatase-2A inhibition: an optimization study (2009), Anal. Biochem., 385, 50-56.
[Nicolaou 2009a] Nicolaou, P.; Rodriguez, P.; Ren, X.; Zhou, X.; Qian, J.; Sadayappan, S.; Mitton, B.; Pathak, A.; Robbins, J.; Hajjar, R.J.; Jones, K.; Kranias, E.G. Inducible expression of active protein phosphatase-1 inhibitor-1 enhances basal cardiac function and protects against ischemia/reperfusion injury (2009), Circ. Res., 104, 1012-1020.
[Thaci 2010] Thaci, D.; Salgo, R. Malignancy concerns of topical calcineurin inhibitors for atopic dermatitis: facts and controversies (2010), Clin. Dermatol., 28, 52-56.
[Chen 2008b] Chen, G.; Zhou, X.; Nicolaou, P.; Rodriguez, P.; Song, G.; Mitton, B.; Pathak, A.; Zachariah, A.; Fan, G.C.; Dorn, G.W.; Kranias, E.G. A human polymorphism of protein phosphatase-1 inhibitor-1 is associated with attenuated contractile response of cardiomyocytes to beta-adrenergic stimulation (2008), FASEB J., 22, 1790-1796.
[Smit 2008] Smit, N.P.; Van Rossum, H.H.; Romijn, F.P.; Sellar, K.J.; Breetveld, M.; Gibbs, S.; Van Pelt, J. Calcineurin activity and inhibition in skin and (epi)dermal cell cultures (2008), J. Invest. Dermatol., 128, 1686-1690.
[Nicolaou 2009b] Nicolaou, P.; Hajjar, R.J.; Kranias, E.G. Role of protein phosphatase-1 inhibitor-1 in cardiac physiology and pathophysiology (2009), J. Mol. Cell. Cardiol., 47, 365-371.
[Martinez-Martinez 2009] Martinez-Martinez, S.; Genesca, L.; Rodriguez, A.; Raya, A.; Salichs, E.; Were, F.; Lopez-Maderuelo, M.D.; Redondo, J.M.; de la Luna, S. The RCAN carboxyl end mediates calcineurin docking-dependent inhibition via a site that dictates binding to substrates and regulators (2009), Proc. Natl. Acad. Sci. USA, 106, 6117-6122.
[Kennelly 1993] Kennelly, P.J.; Oxenrider, K.A.; Leng, J.; Cantwell, J.S.; Zhao, N. Identification of a serine/threonine-specific protein phosphatase from the archaebacterium Sulfolobus solfataricus (1993), J. Biol. Chem., 268, 6505-6510.
[Oxenrider 1993] Oxenrider, K.A.; Kennelly, P.J. A protein-serine phosphatase from the halophilic archaeon Haloferax volcanii (1993), Biochem. Biophys. Res. Commun., 194, 1330-1335.
[Reimann 2013] Reimann, J.; Esser, D.; Orell, A.; Amman, F.; Pham, T.K.; Noirel, J.; Lindas A.C.; Bernander, R.; Wright, P.C.; Siebers, B.; Albers, S.V. Archaeal signal transduction: impact of protein phosphatase deletions on cell size, motility, and energy metabolism in Sulfolobus acidocaldarius (2013), Mol. Cell. Proteomics, 12, 3908-3923.
[Mai 1998] Mai, B.; Frey, G.; Swanson, R.V.; Mathur, E.J.; Stetter, K.O. Molecular cloning and functional expression of a protein-serine/threonine phosphatase from the hyperthermophilic archaeon Pyrodictium abyssi TAG11 (1998), J. Bacteriol., 180, 4030-4035.
[Rubiolo 2012] Rubiolo, J.A.; Lopez-Alonso, H.; Alfonso, A.; Vega, F.V.; Vieytes, M.R.; Botana, L.M. Characterization and activity determination of the human protein phosphatase 2A catalytic subunit alpha expressed in insect larvae (2012), Appl. Biochem. Biotechnol., 167, 918-928.
[Shi 2012] Shi, J.; Gu, P.; Zhu, Z.; Liu, J.; Chen, Z.; Sun, X.; Chen, W.; Gao, X.; Zhang, Z. Protein phosphatase 2A effectively modulates basal L-type Ca2+ current by dephosphorylating Cav1.2 at serine 1866 in mouse cardiac myocytes (2012), Biochem. Biophys. Res. Commun., 418, 792-798.
[Zhang 2013] Zhang, M.; Yogesha, S.D.; Mayfield, J.E.; Gill, G.N.; Zhang, Y. Viewing serine/threonine protein phosphatases through the eyes of drug designers (2013), FEBS J., 280, 4739-4760.
[Peti 2013] Peti, W.; Nairn, A.C.; Page, R. Structural basis for protein phosphatase 1 regulation and specificity (2013), FEBS J., 280, 596-611.
[Sents 2013] Sents, W.; Ivanova, E.; Lambrecht, C.; Haesen, D.; Janssens, V. The biogenesis of active protein phosphatase 2A holoenzymes: a tightly regulated process creating phosphatase specificity (2013), FEBS J., 280, 644-661.
[Amsailale 2014] Amsailale, R.; Beyaert, M.; Smal, C.; Janssens, V.; Van Den Neste, E.; Bontemps, F. Protein phosphatase 2A regulates deoxycytidine kinase activity via Ser-74 dephosphorylation (2014), FEBS Lett., 588, 727-732.
[Haeseleer 2013] Haeseleer, F.; Sokal, I.; Gregory, F.D.; Lee, A. Protein phosphatase 2A dephosphorylates CaBP4 and regulates CaBP4 function (2013), Invest. Ophthalmol. Vis. Sci., 54, 1214-1226.
[Taira 2013] Taira, J.; Kida, Y.; Kuwano, K.; Higashimoto, Y. Protein phosphatase 2A dephosphorylates phosphoserines in nucleocytoplasmic shuttling and secretion of high mobility group box 1 (2013), J. Biochem., 154, 299-308.
[Kasa 2013] Kasa, A.; Czikora, I.; Verin, A.D.; Gergely, P.; Csortos, C. Protein phosphatase 2A activity is required for functional adherent junctions in endothelial cells (2013), Microvasc. Res., 89, 86-94.
[Norris-Mullins 2014] Norris-Mullins, B.; Vacchina, P.; Morales, M.A. Catalytic activity of a novel serine/threonine protein phosphatase PP5 from Leishmania major (2014), Parasite, 21, 25.
[Uhrig 2013] Uhrig, R.G.; Labandera, A.M.; Moorhead, G.B. Arabidopsis PPP family of serine/threonine protein phosphatases: many targets but few engines (2013), Trends Plant Sci., 18, 505-513.
[Peti 2015] Peti, W.; Page, R. Strategies to make protein serine/threonine (PP1, calcineurin) and tyrosine phosphatases (PTP1B) druggable Achieving specificity by targeting substrate and regulatory protein interaction sites (2015), Bioorg. Med. Chem., 23, 2781-2785 .
[Rajagopalan 2018] Rajagopalan, K.; Dworkin, J. Identification and biochemical characterization of a novel protein phosphatase 2C-like Ser/Thr phosphatase in Escherichia coli (2018), J. Bacteriol., 200, e00225-18 .
[Hoffman 2017] Hoffman, A.; Taleski, G.; Sontag, E. The protein serine/threonine phosphatases PP2A, PP1 and calcineurin A triple threat in the regulation of the neuronal cytoskeleton (2017), Mol. Cell. Neurosci., 84, 119-131 .